cis-3-Hydroxy-L-proline (cpd20954) in ModelSEED biochemistry

formula C5H9NO3, charge 0, mass 131.0; SMILES O=C([O-])[C@H]1[NH2+]CC[C@H]1O; InChIKey BJBUEDPLEOHJGE-DMTCNVIQSA-N

Synonyms: (2S,3R)-3-hydroxypyrrolidinium-2-carboxylate; cis-3-Hydroxyproline

KEGG C19706; MetaCyc 3-HYDROXY-L-PROLINE; ChEBI 60041

Formed in:
- O2 + 2-Oxoglutarate + L-Proline => CO2 + Succinate + cis-3-Hydroxy-L-proline (rxn16416, EC 1.14.11.28)
Consumed in:
- cis-3-Hydroxy-L-proline => H2O + H+ + 1-Pyrroline-2-carboxylate (rxn44971, EC 4.2.1.171)